PAK2: pathway-derived functional interactions
Reactome functional interaction network. Organism: Homo sapiens.

- PAK2 acts on [activation, catalysis] MAPK11, MAPK14, RAF1.
- PAK2 acts on [activation] BRAF, MAP3K1, MAP3K12, MAX, MYC.
- PAK2 acts on [catalysis, same complex, shared input] VAV1, VAV2, VAV3.
- PAK2 acts on [catalysis] CDH5, CTNNA1, CTNND1, CTTN, JUP, KRAS, LIMK1, MAPK12, MAPK13, MAPK4, MAPK6, MYH10, MYH11, MYH14, MYH9, MYL12B, MYL6, MYL9, NRAS.
- PAK2 acts on and is acted on by [activation, catalysis, same complex, shared input] RAC1.
- PAK2 acts on and is acted on by [activation, catalysis, same reaction] HRAS.
- PAK2 acts on and is acted on by [activation, same complex, shared input] CDC42.
- PAK2 acts on and is acted on by [catalysis, shared input] PAK1, PAK3.
- PAK2 inhibits (-) [inhibition] CALM3.
- PAK2 is acted on by [activation, catalysis] CASP3.
- PAK2 is acted on by [activation] F2RL2, PARD6A, PRKCE, SRC, YES1.
- PAK2 is acted on by [catalysis] ADRM1, PSMA1, PSMA2, PSMA3, PSMA4, PSMA5, PSMA6, PSMA7, PSMB1, PSMB2, PSMB3, PSMB4, PSMB5, PSMB6, PSMB7, PSMC1, PSMC2, PSMC3, PSMC4, PSMC5, PSMC6, PSMD1, PSMD11, PSMD12, PSMD13, PSMD14, PSMD2, PSMD3, PSMD6, PSMD7, PSMD8, SEM1.
- PAK2 is functionally linked, without direction, to [catalysis, inhibition] MYLK.
- PAK2 is functionally linked, without direction, to [predicted, same complex] ARHGEF6, ARHGEF7.
- PAK2 is functionally linked, without direction, to [same complex, same reaction] CHRM1, CHRNA1.
- PAK2 is functionally linked, without direction, to [same complex, shared input] ARHGAP10, CD247, FES, FYN, GRAP2, GRB2, KDR, LAMA3, LAMA5, LAMC1, LAMC2, LAT, LCP2, NCK1, NCK2, NRP1, PLCG1, PLCG2, PLXNA1, PLXNA2, PLXNA3, PLXNA4, RAC3, RAPSN, RHOH, RHOV, SEMA3A, SHC1, SOS1, VEGFA.
- PAK2 is functionally linked, without direction, to [same complex] AGRN, DAG1, DMD, ITGB1, JAK2, MUSK.
- PAK2 is functionally linked, without direction, to [shared input] RPS27A, UBA52, UBB, UBC.